L-methionine biosynthesis via de novo pathway in Bifidobacterium adolescentis (strain ATCC 15703 / DSM 20083 / NCTC 11814 / E194a)

Class: Amino-acid biosynthesis

Sub-pathway: L-methionine from L-homocysteine (MetE route)
Step 1 of 1: 5-methyltetrahydropteroyltriglutamate--homocysteine methyltransferase, gene metE (BAD_0756), UniProt A1A1F4, EC 2.1.1.14
  5-methyltetrahydropteroyltri-L-glutamate + L-homocysteine = tetrahydropteroyltri-L-glutamate + L-methionine [RHEA:21196]
  Cofactors: Zn(2+)
  Evidence for the pathway: by sequence model

Sub-pathway: O-acetyl-L-homoserine from L-homoserine
Step 1 of 1: Homoserine O-acetyltransferase, gene metAA (BAD_1434), UniProt A1A3D2, EC 2.3.1.31
  L-homoserine + acetyl-CoA = O-acetyl-L-homoserine + CoA [RHEA:13701] PMID:28581482
  Location: Cytoplasm
  Function: Transfers an acetyl group from acetyl-CoA to L-homoserine, forming acetyl-L-homoserine.
  Evidence for the pathway: by sequence model
